Regulon: GAL4 regulon
Species: Saccharomyces cerevisiae S288C
Database: Gene Ontology annotations (SGD)
Regulator gene: S000006169, galactose-responsive transcription factor GAL4

Targets (1):
- TRA1 (S000001141), histone acetyltransferase TRA1: target of DNA-binding transcription factor activity, RNA polymerase II-specific, physical interaction, PMID 14871930
